Lipoprotein biosynthesis (diacylglyceryl transfer) in Aeromonas salmonicida (strain A449)

Class: Protein modification

Member: Phosphatidylglycerol--prolipoprotein diacylglyceryl transferase, gene lgt (ASA_0675), UniProt A4SIW6, EC 2.5.1.145
  L-cysteinyl-[prolipoprotein] + a 1,2-diacyl-sn-glycero-3-phospho-(1'-sn-glycerol) = an S-1,2-diacyl-sn-glyceryl-L-cysteinyl-[prolipoprotein] + sn-glycerol 1-phosphate + H(+) [RHEA:56712]
  Location: Cell inner membrane; Multi-pass membrane protein
  Function: Catalyzes the transfer of the diacylglyceryl group from phosphatidylglycerol to the sulfhydryl group of the N-terminal cysteine of a prolipoprotein, the first step in the formation of mature lipoproteins.
  Evidence for the pathway: by sequence model
